Organism: Pseudomonas aeruginosa PAO1
Location: Cytoplasmic
General function: molybdopterin cofactor biosynthetic process, Mo-molybdopterin cofactor biosynthetic process

Protein: molybdenum cofactor biosynthetic protein A1 molybdopterin biosynthetic protein MoeA (moeA1, PA3914)